Metabolic pathways changed by pathway engineering in this study
Development of a Novel Plasmid-Free Thymidine Producer by Reprogramming Nucleotide Metabolic Pathways. Jin-Sook Kim, et al. Appl Environ Microbiol. 2015 Nov;81(22):7708-7719. PMC4616956, F2

Metabolic pathways changed by pathway engineering in this study. The upregulated genes in HLT013 are depicted in bold. The bold arrows show the upregulated steps. (A) Purine biosynthetic pathway. By deleting repressors, the route from ribulose 5-phosphate (R5P) to IMP was enhanced. THF, tetrahydrofolate. (B) Pyrimidine biosynthetic pathway. While the supply of precursors was enhanced by amplifying carAB and aspC, the pyrBI, pyrC, pyrD, and pyrE genes were unchanged. OAA, oxaloacetic acid. (C) Arginine biosynthetic pathway. By deleting repressors, most of the arginine biosynthetic genes appeared enhanced, but biosynthesis was not efficient due to significantly decreased argG.
